mTORC pathway regulation
A network of human functional gene interactions from knockout fitness screens in cancer cells. Eiru Kim, et al. Life Sci Alliance. 2019 Apr;2(2):e201800278. PMC6464042, F6

(A) The mTORC1/2 complexes are regulated by the canonical TSC1/2 pathway, but amino acid sensing is performed via the Ragulator complex at the lysosome. (B) Clusters in the coessentiality network represent components involved in mTORC regulation, and edges between clusters are consistent with information flow through the regulatory network (red edges indicate negative correlation).

Text mining of the figure suggests these Homo sapiens genes: TIPRL, TSC1, TSC2, LCMT1, WDR59, MIOS, WDR24, SEH1L, BDH2, DDIT4, KEAP1, PDPK1, VPS29, VPS26A, LAMTOR2, AP3B1, RICTOR, MAPKAP1, VPS35, MTOR, LAMTOR3, SNAPIN, VPS18, VPS16, MLST8, AKT1, VPS41, ARL8B, PIK3CB, GNB2, FLCN, VPS33A, VPS39, LAMTOR1
